Inhibition of Thyroperoxidase and Subsequent Adverse Neurodevelopmental Outcomes in Mammals
Adverse outcome pathway 42, AOP-Wiki. Short name: TPO Inhibition and Altered Neurodevelopment
OECD status: WPHA/WNT Endorsed

Abstract:
This AOP describes one adverse outcome that may result from the inhibition of thyroperoxidase (TPO) during mammalian development. Chemical inhibition of TPO, the molecular-initiating event (MIE), results in decreased thyroid hormone (TH) synthesis, and subsequent reduction in circulating concentrations of THs. THs are essential for normal human brain development, both prenatally and postnatally, modulating genes critical for a normal neuroanatomical development, with subsequent effects on neurophysiology, and finally neurological function. Therefore, chemicals that interfere with TH synthesis have the potential to cause TH insufficiency that may result in adverse neurodevelopmental effects in offspring. Herein, we discuss the implications of developmental TPO inhibition for hippocampal anatomy, function, and ultimately neural function controlled by the hippocampus. The biochemistry of TPO and its essentiality for TH synthesis is well known across species. The hippocampus is known to be critically involved in cognitive, emotional, and memory function. The adverse consequences of TH insufficiency depend both on severity and developmental timing, indicating that exposure to TPO inhibitors may produce different effects at different developmental windows of exposure. It is important to note that thyroid stimulating hormone (TSH) is not a KE in this AOP. While TSH may play a role in feedback-driven compensatory processes, it is not directly involved in brain development. The overall weight of evidence for this AOP is strong. Gaps in our understanding include the relationship of TH-dependent gene expression and complexities of brain development. Although quantitative information at all levels of KERs is limited a number of applications of this AOP have been identified.

Events in order:
1. Molecular initiating event: Thyroperoxidase, Inhibition [molecular level]
2. Key event: Thyroid hormone synthesis, Decreased [cellular level]
3. Key event: Thyroxine (T4) in serum, Decreased [tissue level]
4. Key event: Thyroxine (T4) in neuronal tissue, Decreased [organ level]
5. Key event: Hippocampal gene expression, Altered [tissue level]
6. Key event: Hippocampal anatomy, Altered [tissue level]
7. Key event: Hippocampal Physiology, Altered [tissue level]
8. Adverse outcome: Cognitive function, decreased [individual level]

Causal links:
- Thyroperoxidase, Inhibition -> Thyroid hormone synthesis, Decreased (adjacent, evidence high, quantitative understanding low)
- Thyroid hormone synthesis, Decreased -> Thyroxine (T4) in serum, Decreased (adjacent, evidence high, quantitative understanding moderate)
- Thyroxine (T4) in serum, Decreased -> Thyroxine (T4) in neuronal tissue, Decreased (adjacent, evidence moderate, quantitative understanding moderate)
- Thyroxine (T4) in neuronal tissue, Decreased -> Hippocampal gene expression, Altered (adjacent, evidence moderate, quantitative understanding low)
- Hippocampal gene expression, Altered -> Hippocampal anatomy, Altered (adjacent, evidence moderate, quantitative understanding low)
- Hippocampal anatomy, Altered -> Hippocampal Physiology, Altered (adjacent, evidence moderate, quantitative understanding low)
- Hippocampal Physiology, Altered -> Cognitive function, decreased (adjacent, evidence high, quantitative understanding moderate)
- Thyroperoxidase, Inhibition -> Thyroxine (T4) in serum, Decreased (non-adjacent, evidence high, quantitative understanding moderate)
- Thyroxine (T4) in serum, Decreased -> Hippocampal gene expression, Altered (non-adjacent, evidence high, quantitative understanding low)
- Thyroxine (T4) in serum, Decreased -> Hippocampal anatomy, Altered (non-adjacent, evidence high, quantitative understanding low)
- Thyroxine (T4) in serum, Decreased -> Hippocampal Physiology, Altered (non-adjacent, evidence moderate, quantitative understanding low)
- Thyroxine (T4) in serum, Decreased -> Cognitive function, decreased (non-adjacent, evidence high, quantitative understanding moderate)

Prototypical stressors: Methimazole (CAS 60-56-0); Propylthiouracil (CAS 51-52-5)

Taxa (evidence): human (high), rat (high), mouse (moderate)
Life stages: During brain development (high), Development (high)
Sex: Male (high), Female (high)

Background:
This AOP was originally started on the Chemical Mode of Action WIKI sponsored by WHO/IPCS. The MOA was originally described and published by Zoeller and Crofton (Crit Rev Toxicol 2005). Thanks to the following contributors whose work on the MOA-WIKI fostered further development on the AOP wiki: Michelle Embry, Richard Judson, Vicki Dellarco, Chihae Yang, Kevin Crofton.
Zoeller RT, Crofton KM. Mode of action: developmental thyroid hormone insufficiency--neurological abnormalities resulting from exposure to propylthiouracil. Crit Rev Toxicol. 2005 Oct-Nov;35(8-9):771-81

Evidence for chemical initiation (Thyroperoxidase, Inhibition):
There is a wealth of information on the inhibition of TPO by drugs such as MMI and PTU, as well as environmental xenobiotics. In the landmark paper on TH system disruption by environmental chemicals, Brucker-Davis (1998) identified environmental chemicals that depressed TH synthesis by inhibiting TPO. Hurley (1998) listed TPO as a major target for thyroid tumor inducing pesticides. More recent work has tested over 1000 chemicals using a high-throughput screening assay (Paul-Friedman et al., 2016).

Regulatory relevance (Cognitive function, decreased):
A prime example of impairments in cognitive function as the adverse outcome for regulatory action is developmental lead exposure and IQ function in children (Bellinger, 2012). In addition, testing for the impact of chemical exposures on cognitive function, often including spatially-mediated behaviors, is an integral part of both EPA and OECD developmental neurotoxicity guidelines (USEPA, 1998; OECD, 2007).

Overall assessment:
The following summary tables for:
1.Support for Biological Plausibility of KERS
2. Support for Essentiality of KEs
3. Empirical Support for KERs
Can be downloaded at: https://aopwiki.org/system/dragonfly/production/2018/08/10/46w2o2kkl4_TPO_AOP_Summary_Tables_20180602.pdf

Domain of applicability:
- Chemicals: This AOP applies to a wide range of chemicals structures that inhibit TPO either in vivo or in vitro. Well recognized positive controls include propylthiouracil (PTU) and methimazole (MMI). There are 100s of other chemicals known to inhibit TPO in vitro (e.g., Paul-Friedman et al., 2016).
- Sex: This AOP applies to males and females. Disruption of thyroid hormone regulation during fetal and early postnatal develop, as well as the subsequent adverse impacts on nervous system development are similar in both sexes. There are no compelling data to suggest sex differences in susceptibility to TH disruption mediated by inhibition of TPO during development.
- Life stages: The relevant life stages for this AOP are fetal and early postnatal ages during critical windows of nervous system development where thyroid hormones guide normal development of the brain. There are clear windows of developmental susceptibility and different brain regions show distinct ontogenetic profiles for TH requirements. Distinct phenotypes have been described in both humans and animal models for different periods of TH insufficiency. The influence of maternal thyroid status prior to onset of fetal thyroid function is an important consideration. This AOP does not apply to adult life states.
- Taxonomic: Based on the majority of the available evidence the taxonomic applicability domains of this AOP is mammals. Most evidence for this AOP has been gathered primarily from laboratory rodents and humans. However, there are supporting data from amphibians and birds for TPO inhibition leading to altered TH profiles. Due to the conserved nature of TH synthesis, transport, metabolism and transcriptional activity, this AOP is likely to be applicable to other classes of vertebrates where thyroid hormones drive development of the nervous system (e.g., birds, fish, reptiles). However, species-specific differences in development, ADME (adsorption, distribution, metabolism, and elimination), compensatory endocrine responses may influence the outcomes, particularly from a quantitative standpoint. The following text was added to the AOP page after WPHA/WNT endorsement: According to the evaluation of the empirical taxonomic domain of applicability (tDOA) of an adverse outcome pathway network for thyroid hormone system disruption (THSD) by Haigis et al., 2023, the level of confidence for a linkage between TPO inhibition and reduced thyroid hormone (TH) levels, as well as for a linkage between THSD and developmental neurotoxicity (DNT) in general, was considered high for mammals and fish and moderate for amphibians. In addition, the level of confidence was considered moderate for birds for a linkage between THSD and DNT. This was supported by structural protein conservation analysis by Lalone et al., 2018 and Haigis et al., 2023. Structural protein conservation of mammalian, fish, amphibian, reptilian and avian TPO was found compared to the human (Homo sapiens) protein target using the U.S. Environmental Protection Agency’s Sequence Alignment to Predict Across Species Susceptibility (SeqAPASS v6.0; seqapass.epa.gov/seqapass/) tool, while acknowledging the potential existence of interspecies differences in conservation. However, evidence specifically linking THSD to decreased cognitive function in nonmammalian vertebrates is generally missing. No empirical evidence linking TPO inhibition to THSD was found for reptiles and birds. Furthermore, no empirical evidence linking THSD to decreased cognitive function was found for reptiles, but this taxon is considered part of the plausible tDOA based on the evaluation by Haigis et al., 2023. Scientific inference and the presence of comparable neurological structures indicate that decreased cognitive function can plausibly be measured and is plausibly linked to THSD (Hussan et al., 2022, Naumann et al., 2015, Rivera and Lock, 2008).

Essentiality of the key events:
It is widely accepted that each of the key events is essential.
- Molecular Initiating Event: The molecular initiating event, i.e. inhibition of TPO, is the essential event to initiate this AOP, as supported by in vitro and in vivo evidence. TPO is the only enzyme capable of de novo TH synthesis (Taurog, 2005). TPO is classically defined as a complex enzyme with multiple catalytic cycles capable of iodinating multiple species (Divi et al., 1997). However, in the context of this AOP we are using TPO inhibiton not in the classical sense, but instead to refer to the results derived from the assays commonly used assays to investigate environmental chemicals (e.g., guiacol oxidation). A number of studies have demonstrated that cessation of exposure is known to result in a return to normal levels of TH synthesis and circulatory hormone levels (Cooper et al., 1983). Many in vivo and in vitro studies consistently demonstrate enzyme inhibition with similar chemicals for multiple species (Taurog, 1999; Paul et al., 2013; Vickers et al., 2012).
- Thyroid hormone synthesis, Decreased. A number of studies have demonstrated a correlation between TPO activity and decreased TH synthesis (e.g., Vickers et al., 2012). Thyroid gland T4 concentrations, as well as serum TH, are decreased in response to thyroidectomy and recover when in-vitro derived follicles are grafted in athyroid mice (Antonica et al., 2012).
- Thyroxine (T4) in serum, Decreased. Inhibition of TPO is widely accepted as resulting in decreased TH synthesis in the thyroid gland, which results in decreased serum T4 concentration (Taurog, 2005). Stop/recovery experiments demonstrate recovery of serum thyroxine concentrations due to cessation of developmental exposure to chemical stressors (e.g., Crofton et al., 2000), with similar findings in adult rats (Cooper et al.,1984). Studies in adult animals show a similar recovery after cessation of dosing (e.g., Hill et al., 1998).
- Thyroxine (T4) in neuronal tissue, decreased: Mulitple studies have demonstrated that fetal brain TH levels, previously decreased by maternal exposure to TPO inhibitors or thyroidectomy, recovered following maternal dosing with T4 (e.g., Calvo et al., 1990). In addition, upregulation of deiodinase has been shown compensate for some loss of neuronal T3 (Escobar-Morreale et al., 1997). Indirect evidence shows that T4 replacement that bring circulating T4 concentration back to normal, leads to recovery of brain TH and prevents downstream effects including alterations in gene expression in the developing brain.
- Hippocampal Gene Expression, Altered: It is well established specific genomic pathways underlie the progression of a number of neurodevelopmental processes in the hippocampus. There is some evidence from ex vivo studies that administration of growth factors will reverse the hippocampal dysplasia seen in Jacob/Nsfm knockout mice (Spilker et al., 2016). Less is known about the impact of hormone replacement on TH-responsive gene expression and the qualitative and quantitative relationships between altered TH-dependent gene expression in this brain region and altered hippocampal cytoarchitectural anatomy.
- Hippocampal anatomy, altered: It is well accepted that normal hippocampal anatomy is critical for hippocampal physiological function, and that alterations in anatomy lead to altered neuronal activity in the hippocampus (Lee et al., 2015; Grant et al., 1992; Spilker et al., 2016).
- Hippocampal physiology, altered: It is a well-accepted assertion that hippocampal synaptic integrity and neuronal plasticity are essential for spatial information processing in animals and spatial and episodic memory in humans. However, other brain regions also can influence these complex behaviors. Limited data from studies in BDNF knockout animals demonstrate that deficits in hippocampal synaptic transmission and plasticity, and downstream behaviors can be rescued with recombinant BDNF (Aarse et al., 2016; Andero et al., 2014).
- Cognitive function, decreased: It is a well-known fact that TH are critical for normal nervous system development (Williams et al., 2008). And this includes development of the hippocampus which plays a major role in spatial, temporal, and contextual memory. Indeed, most developed countries check for childhood hypothyroidism at birth to immediately begin replacement therapy. This has been shown to alleviate most adverse impacts of hypothyroidism in congenitally hypothyroid children (Derksen-Lubsen and Verkerk 1996; Zoeller and Rovet, 2004). The essentiality of the relationship between decreased TH levels and this adverse outcome is well accepted. Decreased cognitive function specific to the hippocampal region are particularly associated with decrements in memory and learning domains of cognition.

Weight of evidence:
Biological plausibility: Biological plausibility refers to the structural or functional relationship between the key events based on our fundamental understanding of "normal biology". In general, the biological plausibility and coherence linking TPO inhibition through decreases in circulating concentrations of THs, to adverse impacts in the developing hippocampus and subsequent cognitive behaviors is very solid. That thyroidal TPO is the sole enzyme capable of de novo TH synthesis and the only source of circulating T4, is beyond doubt. It is also widely accepted that circulating T4 is the only source of nervous system T4 that is converted to the biological active T3. The direct link between reduced brain TH concentrations and reduced expression of TR regulated genes is supported by a plethora of literature. However, the direct connection between exactly which genes are regulated and at which developmental periods is not as clear. Similarly, the precise relationships between gene expression and hippocampal anatomy is not completely known. A lot of the work in this area has been done for a limited number of genes and specific hippocampal anatomical anomalies that are known to alter both the physiological and function of the hippocampus, and subsequent cognitive function. That said, it is widely acknowledged that abnormal TH levels during fetal and early development lead to adverse hippocampally-driven cognitive function in humans and laboratory animals.
- The biochemistry of TPO and its essentiality for TH synthesis is well known across species, with the evidence across vertebrate species, including amphibians, birds, rodents, pigs, and humans.
- The relationship between TH synthesis and serum TH concentrations is well accepted scientific dogma. There are no other pathways in mammals that will maintain homeostatic serum TH concentrations.
- Serum is the only source of thyroxine for the brain. In the brain, deiodinases convert T4 to T3, the more biologically active moiety. Some serum T3 may also contribute to total brain T3. These are well accepted scientific facts.
- It is well established that T3 binding to thyroid receptors controls critical transcriptional and translational processes in the developing brain, including the hippocampus. Lack of TH results in abnormal development of the structure and physiological function in the hippocampus. What is not well known is exactly which genes, at what fetal and postnatal ages, are responsible for the development of the complexity of hippocampal anatomy and function.
- Lastly, the biological plausibility that changes in brain structure and physiology, and specifically aberrations in the hippocampus, lead to abnormal cognitive function is well accepted.
Concordance of dose-response relationships:
There are a large number of studies that include correlative evidence between exposure to TPO inhibitors and downstream KEs, as well as the AO. In addition, there are also studies with dose-response relationships that indirectly link KEs, especially from serum TH concentrations to downstream KEs and the AO. There is a more limited set of studies in which two directly linked key events were considered in the same study following exposure to TPO inhibitors or other stressors (e.g., thyroidectomy, gene knockouts). These later studies, while providing critical data for causatively linking the key events, provide less information on the concordance of the dose-response relationship, especially for the latter KEs. For earlier KEs, Zoeller and Crofton (2005) provide good dose response concordance for data derived from the TPO inhibitor PTU. While limited in number, in general these studies provide moderate confidence that downstream key events occurred at concentrations equal to or greater than those directly upstream. In addition, there are several quantitiative models that, based on empirical data, can predict dose relationships between many of the early KEs up to and including serum hormone concentrations (e.g., Degon et al., 2008; Fisher et al 2013; Ekerot et al., 2012; Leonard et al., 2016). A more recent model predicts neuroanatomical anomalies based on serum and brain T4 concentrations (Hassan et al., 2017).
All this information taken together, provide strong concordance of the dose-relationships for all KEs.
Temporal concordance among the key events and adverse effect: There are two aspects of the temporal concordance of the key events in a developmental AOP. The first is the temporal concordance refers to the degree to which the data support the hypothesized sequence of the key events; i.e., the effect on KE1 is observed before the effect on KE2, which is observed before the effect on KE3, and so on. This translates to the temporal concordance of the AOP from TPO inhibition to decreased TH synthesis, reduced circulating TH concentrations, decreased nervous system TH, altered gene expression and anatomy in the hippocampus, and subsequent alterations in hippocampal physiology that result in decrements in cognition. The strength of the temporal concordance between these KEs varies from weak to strong (see Appendix Tables and individual KEs for detailed information). There is strong evidence for the early direct KEs from both empirical and modeling studies, and for many of the later KEs via the indirect KERs. The temporal concordance between TPO inhibition and TH synthesis is clearly evidenced by data from ex vivo and in vitro studies, as well as computational models (Leonard et al., 2016; Degon et al., 2008; Zoeller and Crofton, 2005; Cooper et al., 1983; Goldey et al. 1985; Christenson et al 1995). Data supporting the temporal concordance for the later KEs, i.e., from serum TH to changes in hippocampal physiology are limited or lacking.
The second aspect of temporal concordance for developmental AOPs is evidenced by demonstrations for critical windows of development where key events are perturbed, for which the effects are permanent and found during early development and throughout adulthood (Seed et al., 2005). It is a well-recognized fact that there are critical developmental windows for disruption of serum THs that result in subsequent alterations in all downstream KEs including the AO cognitive function later in development and adulthood. Indeed, the literature is replete with studies that demonstrate critical windows of susceptibity to thyroid disruption and adverse impacts on the developing brain. For reviews see: Morreale de Escobar (2001); Howdshell (2002). There are also many studies in which downstream direct and indirect consequences of TPO inhibition and other stressors (e.g., iodine deficiency, thyroidectomy, gene knockouts) have been ameliorated by administration of thyroxine. For example, based on the indirect link between serum TH hormone concentrations and decrements in hippocampally-mediated spatial behaviors, it commonly accepted dogma that there are critical windows of development in which exposure and hormone reduction lead to permanent effect on cognitive functions. Indeed, most developed countries have mandatory screening for congenital hypothyroidism, so that hormone replacement therapy can begin immediately, and thus prevent declines in IQ in childhood. (e.g., the temporal concordance between the MIE, KEs and AO. Overall, all available data are consistent with the temporal concordance of this AOP.
Consistency: There is no data that we are aware of that does not support the pattern of key events described in this AOP. A limited number of studies with measurements of directly linked KEs within the same study, the fact that the majority of the data was generated with single-stressor studies (e.g., one chemical dose, knockout, or thyroidectomy), coupled with likely differences in sensitivity of many of the measured endpoints (e.g., gene expression), make it difficult to determine quantitative consistency between studies. Nonetheless, the occurrence of the final AO, when upstream key events are observed is extremely consistent. It is also very important to note that the AO, alterations in cognitive function, is not likely to be specific solely to this AOP. Many of the key events included in this AOP overlap with AOPs linking other molecular initiating events to alterations in hippocampally-driven cognitive behaviors such as spatial learning in rats and IQ in humans.
Uncertainties, inconsistencies, and data gaps:
There are several areas of uncertainty and data gaps in the current AOP:
- There is a lack of quantitative information for several the KERs. These gaps hamper development of quantitative models that will allow linkages between the MIE and AO. Quantitative models are needed to facilitate efficient use of data on ~1000 chemicals from in vitro TPO assays (e.g., Paul-Friedman et al., 2016) to predict potential adverse outcomes. Computational models are needed to describe relationships between serum and brain TH as a critical KER. With an additional metric of TH action in brain, this may be sufficient for application to computational prediction in the regulatory arena. These gaps include:
- Insufficient information exists to quantitatively link the degree of in vivo TPO inhibition required to elicit specific decrements in circulating T4 concentrations; Genistein is an example of where a very large degree of inhibition may be required to have an impact on serum TH;
- There is a lack of data to quantitatively associate serum TH concentrations with TH concentrations in specific brain regions;
- Presently TH-responsive gene expression in hippocampus has not been quantitatively linked to changes in hippocampal anatomy, hippocampal function, and subsequent adverse cognitive effects. Neither has this AOP considered the nongenomic actions of TH on cell signaling in brain.
- There is limited available data that inform a quantitative relationship between in vitro and in vivo inhibition of TPO (but see Vickers et al., 2012).
- Compensatory feedback systems are not included in this AOP. For example, it is well known that with chemicals that inhibit TPO (e.g., PTU) decrease circulating TH concentrations which activates the hypothalamic-pituitary feedback system (Capen, 1997). This leads to increased secretion of TSH, which upregulates TH synthesis in the thyroid gland (e.g., McCain, 1995; Capen, 1997; Hill et al., 1998). There is also compensation within the developing nervous system where low tissue T4 concentrations upregulates deiodinases in an attempt to maintain proper levels of T3 (e.g., Morse et al., 1996; Sharlin et al 2010). These and other compensatory systems are likely to be differentially active across different developmental ages and in different brain regions
- Lastly, there is some uncertainty in the literature about the role of thyroid stimulating hormone (TSH) in thyroid hormone based adverse outcome pathways and the relevance of rodent data for humans. It is clear that TSH is a key event in the AOP for rat thyroid follicular tumors (McCain, 1995; Hill et al., 1998) and this pathway is not deemed relevant to humans (Axelrad et al., 2005). However, it is critically important to note that the current AOP does not contain TSH as a KE. This is because, while TSH may play a role in feedback-driven compensatory processes to maintain peripheral hormone concentrations, it is not directly involved in brain development. In this AOP, TSH may be used as a supporting biomarker for alterations in circulating THs, however, it is not a perfect surrogate. There are also numerous examples of pharmaceutical and industrial chemicals that alter circulating THs in rats without any measurable change in TSH (NTP, 1990; O’Connor et al., 1998 2000; Liu et al., 1994; Zoeller et al., 2005; Morse et al., 1996; Goldey et al., 1995; Lau et al 2003; Schneider et al., 2011). In the absence of TSH changes, exposure to some of these chemicals do result in adverse neurological outcomes (e.g., Goldey and Crofton, 1998; Crofton, 2004; Zoeller et al., 2005; Cope et al., 2015). Therefore, stressor-induced changes in TH, not in TSH, are responsible for adverse neurological outcomes.

Known modulating factors:
Modulating Factor (MF) | Influence or Outcome | KER(s) involved
| |

Quantitative considerations:
Assessment of quantitative understanding of the AOP: Currently, there are quantitative models for the early KERs from TPO inhibiton to serum hormone concentrations, but none for later KERs. And only one of these models the KERs during early development (Fisher et al., 2013). A recent study by Hassan et al. (2017) quantitatively linked PTU-induced TH synthesis declines in the dam and the fetus to decrements in serum and brain TH concentrations to a structural malformation in the postnatal brain. In this study, estimates of TPO inhibition were derived from glandular and serum PTU and TH concentrations. For the rest of the KERs in this AOP, there is a varying amount of data from dose-response studies that demonstrate increasing impact with increasing chemical dose for all the KEs, and the direct and indirect KERs. At present, the overall quantitative understanding of the AOP is insufficient to directly link a measure of chemical potency as a TPO inhibitor to a quantitative prediction of effect on cognitive function (e.g., IQ in humans, learning deficits in rodents). Empirical information on dose-response relationships for the intermediate KEs, currently unavailable, would inform a computational, predictive model for thyroid disruption via TPO inhibition.

References:
Aarse J, Herlitze S, Manahan-Vaughan D. The requirement of BDNF for hippocampal synaptic plasticity is experience-dependent. Hippocampus. 2016 Jun;26(6):739-51.
Andero R, Choi DC, Ressler KJ. BDNF-TrkB receptor regulation of distributed adult neural plasticity, memory formation, and psychiatric disorders. Prog Mol Biol Transl Sci. 2014;122:169-92.
Antonica F, Kasprzyk DF, Opitz R, Iacovino M, Liao XH, Dumitrescu AM, Refetoff S, Peremans K, Manto M, Kyba M, Costagliola S. Generation of functional thyroid from embryonic stem cells. Nature. 2012 491(7422):66-71.
Axelrad DA, Baetcke K, Dockins C, Griffiths CW, Hill RN, Murphy PA, Owens N, Simon NB, Teuschler LK. Risk assessment for benefits analysis: framework for analysis of a thyroid-disrupting chemical. J Toxicol Environ Health A. 2005 68(11-12):837-55.
Calvo R, Obregón MJ, Ruiz de Oña C, Escobar del Rey F, Morreale de Escobar G. Congenital hypothyroidism, as studied in rats. Crucial role of maternal thyroxine but not of 3,5,3'-triiodothyronine in the protection of the fetal brain. J Clin Invest. 1990 Sep;86(3):889-99.
Capen CC Mechanistic data and risk assessment of selected toxic end points of the thyroid gland. Toxicol Pathol. 1997 Jan-Feb;25(1):39-48. Review.
Cooper, D.S., Kieffer, J.D., Halpern, R., Saxe, V., Mover, H., Maloof, F., and Ridgway, E.C. (1983). Propylthiouracil (PTU) pharmacology in the rat. II. Effects of PTU on thyroid function. Endocrinology 113:921–928.
Cooper DS, Kieffer JD, Saxe V, Mover H, Maloof F, Ridgway EC. Methimazole pharmacology in the rat: studies using a newly developed radioimmunoassay for methimazole. Endocrinology. 1984 Mar;114(3):786-93.
Cope RB, Kacew S, Dourson M. A reproductive, developmental and neurobehavioral study following oral exposure of tetrabromobisphenol A on Sprague-Dawley rats. Toxicology. 2015 329:49-59.
Crofton KM, Kodavanti PR, Derr-Yellin EC, Casey AC, Kehn LS. PCBs, thyroid hormones, and ototoxicity in rats: cross-fostering experiments demonstrate the impact of postnatal lactation exposure. Toxicol Sci. 2000 57(1):131-40.
Crofton KM. Developmental disruption of thyroid hormone: correlations with hearing dysfunction in rats. Risk Anal. 2004 Dec;24(6):1665-71.
Degon, M., Chipkin, S.R., Hollot, C.V., Zoeller, R.T., and Chait, Y. (2008). A computational model of the human thyroid. Mathematical Biosciences 212, 22–53
Derksen-Lubsen, G. and P. H. Verkerk (1996). "Neuropsychologic development in early treated congenital hypothyroidism: analysis of literature data." Pediatr Res 39(3): 561-6.
Ekerot P, Ferguson D, Glämsta EL, Nilsson LB, Andersson H, Rosqvist S, Visser SA. Systems pharmacology modeling of drug-induced modulation of thyroid hormones in dogs and translation to human. Pharm Res. 2013 30(6):1513-24.
Escobar-Morreale HF, Obregón MJ, Hernandez A, Escobar del Rey F, Morreale de Escobar G. Regulation of iodothyronine deiodinase activity as studied in thyroidectomized rats infused with thyroxine or triiodothyronine. Endocrinology. 1997 Jun;138(6):2559-68.
Fisher JW, Li S, Crofton K, Zoeller RT, McLanahan ED, Lumen A, Gilbert ME. Evaluation of iodide deficiency in the lactating rat and pup using a biologically based dose-response model. Toxicol Sci. 2013 132(1):75-86.
Goldey ES, Crofton KM. Thyroxine replacement attenuates hypothyroxinemia, hearing loss, and motor deficits following developmental exposure to Aroclor 1254 in rats. Toxicol Sci. 1998 45(1):94-10
Goldey ES, Kehn LS, Lau C, Rehnberg GL, Crofton KM. Developmental exposure to polychlorinated biphenyls (Aroclor 1254) reduces circulating thyroid hormone concentrations and causes hearing deficits in rats. Toxicol Appl Pharmacol. 1995; 135(1):77-88.
Grant SG, O'Dell TJ, Karl KA, Stein PL, Soriano P, Kandel ER. Impaired long-term potentiation, spatial learning, and hippocampal development in fyn mutant mice. Science. 1992 Dec 18;258(5090):1903-10.
Haigis A-C., Vergauwen L., LaLone C.A., Villeneuve D.L., O'Brien J.M., Knapen D. (2023). Cross-species applicability of an adverse outcome pathway network for thyroid hormone system disruption. Toxicol Sci. 195, 1-27.
Hassan, I, El-Masri, H., Kosian, PA, Ford, J, Degitz, SJ and Gilbert, ME. Quantitative Adverse Outcome Pathway for Neurodevelopmental Effects of Thyroid Peroxidase-Induced Thyroid Hormone Synthesis Inhibition. Toxicol Sci. 2017 Nov 1;160(1):57-73.
Howdeshell, K.L. A Model of the Development of the Brain as a Construct of the Thyroid System. Env Hlth Perpect. 2002. 100(suppl 3)337-348.
Hill RN, Crisp TM, Hurley PM, Rosenthal SL, Singh DV. Risk assessment of thyroid follicular cell tumors. Environ Health Perspect. 1998 Aug;106(8):447-57.
Hussan, M. T., Sakai, A., and Matsui, H. (2022). Glutamatergic pathways in the brains of turtles: A comparative perspective among reptiles, birds, and mammals. Front. Neuroana. 16, 937504.
Lalone, C. A., Villeneuve, D. L., Doering, J. A., Blackwell, B. R., Transue, T. R., Simmons, C. W., Swintek, J., Degitz, S. J., Williams, A. J., and Ankley, G. T. (2018). Evidence for cross species extrapolation of mammalian-based high-throughput screening assay results. Environ. Sci. Technol. 52, 13960–13971.
Lau C, Thibodeaux JR, Hanson RG, Rogers JM, Grey BE, Stanton ME, Butenhoff JL, Stevenson LA. Exposure to perfluorooctane sulfonate during pregnancy in rat and mouse. II: postnatal evaluation. Toxicol Sci. 2003 Aug;74(2):382-92
Lee KH, Lee H, Yang CH, Ko JS, Park CH, Woo RS, Kim JY, Sun W, Kim JH, Ho WK, Lee SH. Bidirectional Signaling of Neuregulin-2 Mediates Formation of GABAergicSynapses and Maturation of Glutamatergic Synapses in Newborn Granule Cells ofPostnatal Hippocampus. J Neurosci. 2015 Dec 16;35(50):16479-93.
Liu J, Liu Y, Barter RA, Klaassen CD.: Alteration of thyroid homeostasis by UDP-glucuronosyltransferase inducers in rats: a dose-response study. J Pharmacol Exp Ther 273, 977-85, 1994.
McClain RM. Mechanistic considerations for the relevance of animal data on thyroid neoplasia to human risk assessment. Mutat Res. 1995 Dec;333(1-2):131-42
Morreale de Escobar, G. The role of thyroid hormone in fetal neurodevelopment. J Pediat Endocrinol Metabol. 2001. 14; 1453-62.
Morse DC, Wehler EK, Wesseling W, Koeman JH, Brouwer A. Alterations in rat brain thyroid hormone status following pre- and postnatal exposure to polychlorinated biphenyls (Aroclor 1254). Toxicol Appl Pharmacol. 1996 Feb;136(2):269-79.
Naumann, R. K., Ondracek, J. M., Reiter, S., Shein-Idelson, M., Tosches, M. A., Yamawaki, T. M., and Laurent, G. (2015). The reptilian brain. Curr. Biol. 25, R317–R321.
NTP National Toxicology Program.: NTP toxicology and carcinogenesis studies of 3,3'-dimethylbenzidine dihydrochloride (CAS no. 612-82-8) in F344/N rats (drinking water studies). Natl Toxicol Program Tech Rep Ser 390, 1-238, 1991.
O'Connor, J. C., J. C. Cook, et al. (1998). "An ongoing validation of a Tier I screening battery for detecting endocrine-active compounds (EACs)." Toxicol Sci 46(1): 45-60.
O'Connor, J. C., L. G. Davis, et al. (2000). "Detection of dopaminergic modulators in a tier I screening battery for identifying endocrine-active compounds (EACs)." Reprod Toxicol 14(3): 193-205.
Paul KB, Hedge JM, Rotroff DM, Hornung MW, Crofton KM, Simmons SO. Development of a thyroperoxidase inhibition assay for high-throughput screening. Chem Res Toxicol. 2014 Mar 17;27(3):387-99
Paul KB, Hedge JM, Macherla C, Filer DL, Burgess E, Simmons SO, Crofton KM, Hornung MW. Cross-species analysis of thyroperoxidase inhibition by xenobiotics demonstrates conservation of response between pig and rat. Toxicology. 2013. 312:97-107
Paul-Friedman K, Watt ED, Hornung MW, Hedge JM, Judson RS, Crofton KM, Houck KA, Simmons SO. 2016. Tiered High-Throughput Screening Approach to Identify Thyroperoxidase Inhibitors Within the ToxCast Phase I and II Chemical Libraries. Toxicol Sci. 151:160-80.
Rivera, S., and Lock, B. (2008). The reptilian thyroid and parathyroid glands. Vet. Clin. North Am. Exot. Anim. Pract. 11, 163–175, viii.
Schneider S, Kaufmann W, Strauss V, van Ravenzwaay B. Vinclozolin: a feasibility and sensitivity study of the ILSI-HESI F1-extended one-generation rat reproduction protocol. Regul Toxicol Pharmacol. 2011 Feb;59(1):91-100.
Sharlin DS, Gilbert ME, Taylor MA, Ferguson DC, Zoeller RT. The nature of the compensatory response to low thyroid hormone in the developing brain. J Neuroendocrinol. 2010 Mar;22(3):153-65. d
Spilker C, Nullmeier S, Grochowska KM, Schumacher A, Butnaru I, Macharadze T, Gomes GM, Yuanxiang P, Bayraktar G, Rodenstein C, Geiseler C, Kolodziej A, Lopez-Rojas J, Montag D, Angenstein F, Bär J, D'Hanis W, Roskoden T, MikhaylovaM, Budinger E, Ohl FW, Stork O, Zenclussen AC, Karpova A, Schwegler H, Kreutz MR.A Jacob/Nsmf Gene Knockout Results in Hippocampal Dysplasia and Impared BDNFSignaling in Dendritogenesis. PLoS Genet. 2016. 12(3):e1005907
Taurog A. Molecular evolution of thyroid peroxidase. Biochimie. 1999 May;81(5):557-62
Taurog A. 2005. Hormone synthesis. In: Werner and Ingbar’s The Thyroid: A Fundamental and Clinical Text (Braverman LE, Utiger RD, eds). Philadelphia:Lippincott, Williams and Wilkins, 47–81
US EPA (2011) FIFRA Scintific Advisory Panel Consultation. Integrated Approaches to Testing and Assessment Strategy: Use of New Computational and Molecular Tools, US. May 24, 26, 2011, US Environmental Protection Agency, Office of Pesticide Programs, Washington DC
Vickers AE, Heale J, Sinclair JR, Morris S, Rowe JM, Fisher RL Thyroid organotypic rat and human cultures used to investigate drug effects on thyroid function, hormone synthesis and release pathways. Toxicol Appl Pharmacol. 2012 260(1):81-8.
Zoeller RT, Crofton KM. Mode of action: developmental thyroid hormone insufficiency--neurological abnormalities resulting from exposure to propylthiouracil. Crit Rev Toxicol. 2005 35(8-9):771-81. Review. PubMed PMID: 16417044.
Zoeller, R. T., R. Bansal, et al. (2005). "Bisphenol-A, an environmental contaminant that acts as a thyroid hormone receptor antagonist in vitro, increases serum thyroxine, and alters RC3/neurogranin expression in the developing rat brain." Endocrinology 146(2): 607-612.
Zoeller RT, Rovet J. Timing of thyroid hormone action in the developing brain: clinical observations and experimental findings. J Neuroendocrinol. 2004 Oct;16(10):809-18